Candidate Homo sapiens genes, from OCR of the figure and alias matching: CASP3, BAX, TP53, RXRA, FOS, AR, GLA, RELA, BCL2, INSR, MYC, CDK2, EGFR, NOS2, CCL2, JUN, EGF, SELE, PLAU

Caption: Compound-target-pathway network of XXXT. The yellow ellipse nodes are the active compounds, the green rectangle nodes are the related target genes, and the purple arrow nodes are the pathway.
Paper: Anticancer Action of Xiaoxianxiong Tang in Non-Small Cell Lung Cancer by Pharmacological Analysis and Experimental Validation. Rongzhen Ding, et al. Evid Based Complement Alternat Med. 2021;2021:9930082. PMC8687818, F5
Pathway figure: Anticancer Action of Xiaoxianxiong Tang in Non-Small Cell Lung Cancer by Pharmacological Analysis and Experimental Validation
